A KEGG ortholog group

[Functional classification]
- KEGG Orthology (KO) > Brite Hierarchies > Protein families: signaling and cellular processes > Transporters
- Transporters > Solute carrier family (SLC) > SLC6: Sodium- and chloride-dependent neurotransmitter transporter

Name of this ortholog: solute carrier family 6 (neurotransmitter transporter), invertebrate
KEGG ortholog K05336
Symbol: SLC6AN

[Genes in model organisms]
- Drosophila melanogaster (fruit fly): CG13793, CG13794, CG13795, CG13796, CG31904, CG33296, blot, bdg

[Cross-references]
- GO: 0005328
- TC: 2.A.22

[References]
- Thimgan MS et al. Comparative sequence analysis and tissue localization of members of the SLC6 family of transporters in adult Drosophila melanogaster. J Exp Biol 209:3383-404 (2006) PMID:16916974
